RHEA:12496: 2 Fe(2+) + O2 + 4 H2O = 2 iron(III) oxide-hydroxide + H2O2 + 6 H(+)

Left side:
- 2 x Fe(2+) [iron(2+)]: CHEBI:29033; formula Fe, charge 2; SMILES [Fe+2]
- O2 [dioxygen]: CHEBI:15379; formula O2, charge 0; SMILES O=O
- 4 x H2O [water]: CHEBI:15377; formula H2O, charge 0; SMILES O
Right side:
- 2 x iron(III) oxide-hydroxide [iron(III) oxide-hydroxide(1−)]: CHEBI:78619; formula FeO2, charge -1; SMILES O=[Fe][O-]
- H2O2 [hydrogen peroxide]: CHEBI:16240; formula H2O2, charge 0; SMILES OO
- 6 x H(+) [hydron]: CHEBI:15378; formula H, charge 1; SMILES [H+]
Reaction SMILES (left to right): [Fe+2].[Fe+2].O=O.[H]O[H].[H]O[H].[H]O[H].[H]O[H]>>O=[Fe][O-].O=[Fe][O-].[H]OO[H].[H+].[H+].[H+].[H+].[H+].[H+]
Status: approved, chemically balanced.
Cross-references: EcoCyc RXN-15292; MetaCyc RXN-15292
Comment: RHEA:12496 part of RHEA:11972

Literature: PMID:24380371, PMID:11254384
